Organism: Homo sapiens
Modification: phosphorylation

Substrates and sites (the sources may list a subunit or partner of the modifying enzyme):
- H2AX: Tyr40 [PhosphoSite, REACH, Sparser; PMID 31961032, 33574926, 33868269]

Enzyme: JMJD6
Protein name: Bifunctional arginine demethylase and lysyl-hydroxylase JMJD6